A KEGG ortholog group

Pathways
  ABC transporters (map02010)

Functional classification
  KEGG Orthology (KO) > Brite Hierarchies > Protein families: signaling and cellular processes > Transporters
  Transporters > ABC transporters, prokaryotic type > Peptide and nickel transporters > Dipeptide transporter

The ortholog described above: dipeptide transport system permease protein
KEGG ortholog K16201
Symbol: dppC

Genes in model organisms
  Bacillus subtilis subsp. subtilis 168: dppC

Cross-references
  COG: COG1173
  TC: 3.A.1.5.2

References
  Mathiopoulos C et al. A Bacillus subtilis dipeptide transport system expressed early during sporulation. Mol Microbiol 5:1903-13 (1991) PMID:1766370
